Formation of definitive endoderm

Organism: Homo sapiens
Source: Reactome R-HSA-9823730; GO: endoderm formation (GO:0001706)

The endoderm in mammalian embryos originates from two different populations of cells: the visceral endoderm, which is present before gastrulation as the hypoblast underlying the epiblast, and the definitive endoderm, which is derived from epiblast cells ingressing through the anterior-most region of the primitive streak. After ingression, the cells of the definitive endoderm then intercalate with the cells of the visceral endoderm to form the embryonic endoderm that will give rise to the gut and visceral organs associated with the gut such as the pancreas and liver (reviewed in Lewis and Tam 2006, Nowotschin et al. 2019). In the discoid human gastrula (differs from the rodent gastrula which acquires a cup shape), the endoderm initially is organized in a flat epithelial sheet that later rolls into a tube to form the gut. Due to ethical considerations, research on gastrulation is undertaken primarily in non-human primate species (for example Bergmann et al. 2022) and stem cells (D'Amour et al. 2005, reviewed in Salehin et al. 2022), which have provided insight into germ layer formation in human embryos.
The definitive endoderm originates in the anterior region of the primitive streak where there are high levels of NODAL signaling (inferred from mouse embryos in Vincent et al. 2003) and lower levels of BMP signaling (inferred from mouse embryos in Bachiller et al. 2000) and Wnt signaling (inferred from mouse embryos in Mukhopadhyay et al. 2001). In mouse, Eomesodermin (EOMES), whose expression is activated by NODAL signaling via SMAD2 and SMAD3 in the primitive streak, is required for formation of both mesoderm and endoderm (Arnold et al. 2008). Experiments in human embryonic stem cells and mouse embryos indicate that EOMES is a core element of a gene regulatory network that specifies definitive endoderm by activating expression of transcription factors such as FOXA2 and SOX17 which then activate sets of endodermally expressed genes (Teo et al. 2011, Chia et al. 2019). As endoderm progenitors enter the primitive streak they redistribute E-cadherin (CDH1) on their surface, which may play a role in sorting the cells into an epithelial layer (inferred from mouse homologs in Viotti et al. 2014). Unlike mesoderm, endoderm progenitors do not undergo a complete epithelial to mesenchymal transition (EMT) (inferred from mouse embryos and stem cells in Scheibner et al. 2021). They do not switch cadherin expression from E-cadherin (CDH1) to N-cadherin (CDH2) and do not require the EMT transcription factor SNAI1 (inferred from mouse homologs in Scheibner et al. 2021). The endodermal transcription factor FOXA2 may repress EMT activity (inferred from the mouse homolog in Scheibner et al. 2021).
Though no single marker gene is expressed exclusively in definitive endoderm, the definitive endoderm is characterized by the expression of a combination of genes, including FOXA2, SOX17, GATA4, GATA6, CXCR4, GSC, and E-cadherin (CDH1). CDH1, a general marker of epithelial cells, and the chemokine receptor CXCR4 are often used together as surface markers of definitive endoderm (inferred from mouse homologs in Yasunaga et al. 2005).
PMID: 16752393, 18171685, 10688202, 16258519, 11702953, 21663792, 34168324, 36398790, 16311587, 30629940, 31160415, 12842913, 35709828, 25419850

Parent pathway: Gastrulation

Steps in order:

(1) SMAD2,3 and GATA6-AS1 lncRNA bind the GATA6 gene
Equation: p-2S-SMAD2,3:SMAD4 + GATA6 gene + GATA6-AS1 lncRNA → p-2S-SMAD2,3:GATA6-AS1 lncRNA:GATA6 gene
Takes place in: nucleoplasm
NODAL signaling in the anterior primitive streak causes phosphorylation of SMAD2 and SMAD3 which co-translocate with SMAD4 to the nucleus and together bind the promoter of the GATA6 gene (inferred from human pluripotent stem cells in Brown et al. 2011, Yang et al. 2020). The antisense transcript GATA6-AS1 from an upstream region of the GATA6 coding region enhances the interaction between SMAD2,3 and the GATA6 promoter (Yang et al. 2020). GATA6-AS1 is required for differentiation of definitive endoderm from embryonic stem cells (Yang et al. 2020).
Where:
  p-2S-SMAD2,3:SMAD4 = any of p-2S-SMAD3:p-2S-SMAD3:SMAD4, p-2S-SMAD2:p-2S-SMAD2:SMAD4, p-2S-SMAD2:p-2S-SMAD3:SMAD4
  p-2S-SMAD3:p-2S-SMAD3:SMAD4 = complex of SMAD4, 2 p-2S-SMAD3
  p-2S-SMAD3: with O-phospho-L-serine at 423, O-phospho-L-serine at 425
  p-2S-SMAD2:p-2S-SMAD2:SMAD4 = complex of SMAD4, 2 p-2S-SMAD2
  p-2S-SMAD2: with O-phospho-L-serine at 465, O-phospho-L-serine at 467
  p-2S-SMAD2:p-2S-SMAD3:SMAD4 = complex of SMAD4, p-2S-SMAD2, p-2S-SMAD3
  p-2S-SMAD2,3:GATA6-AS1 lncRNA:GATA6 gene = complex of p-2S-SMAD2,3:SMAD4, GATA6 gene, GATA6-AS1 lncRNA
PMID: 21630377, 32795420
Follows, from another pathway: The SMAD2/3:SMAD4 complex transfers to the nucleus (in Signaling by NODAL)
Followed by: step 2

(2) Expression of GATA6 in definitive endoderm
Equation: GATA6 gene → GATA6
Takes place in: nucleoplasm
Activators (+): p-2S-SMAD2,3:GATA6-AS1 lncRNA:GATA6 gene
In mouse embryos, Gata6 is expressed in the primitive streak and continues expression in the definitive endoderm (Morrisey et al. 1996, Freyer et al. 2015, Wen et al. 2017). In human embryonic stem cell models, GATA6 is required for formation of definitive endoderm and pancreas development (Tiyaboonchai et al.2017, Chia et al. 2019). In the definitive endoderm, NODAL signaling activates transcription of GATA6 via the phosphorylation of SMAD2 and SMAD3, which bind the GATA6 promoter (inferred from human pluripotent stem cells in McLean et al. 2007, Vallier et al. 2009, Brown et al. 2011, Yang et al. 2020). The antisense transcript GATA6-AS1 lncRNA from an upstream region of the GATA6 coding sequence enhances the interaction of SMAD2,3 with the GATA6 promoter (Yang et al. 2020). GATA6-AS1 is required for differentiation of definitive endoderm from embryonic stem cells (Yang et al. 2020)
PMID: 28298438, 8660897, 21630377, 19564924, 32795420, 28196690, 26498761, 17204604
Followed by: step 7, step 5, step 3, step 10

(3) EOMES, TBXT (T BRACHYURY), GATA6, and SMAD2,3 bind the FOXA2 gene
Equation: FOXA2 gene + p-2S-SMAD2,3:SMAD4 + GATA6 + EOMES + TBXT + DEANR1 lncRNA → EOMES:TBXT:GATA6:p-2S-SMAD2,3:SMAD4:FOXA2 gene
Takes place in: nucleoplasm
In mouse embryos, Foxa2 is expressed in the posterior epiblast and then confined to the anterior primitive streak in progenitors of axial mesoderm and endoderm (Burtscher and Lickert 2009). The high level of NODAL signaling in the anterior primitive streak (inferred from mouse embryos) activates FOXA2 through the phosphorylation of SMAD2 and SMAD3 proteins that, together with the SMAD4 coregulator, bind the promoter of the FOXA2 gene (inferred from human pluripotent stem cells in Brown et al. 2011, Teo et al. 2011, Jiang et al. 2015). EOMES and TBXT (T, BRACHYURY) that are expressed early in the primitive streak also bind and activate the FOXA2 gene (inferred from human pluripotent stem cells in Teo et al. 2011, Chia et al. 2019, inferred from human embryonic stem cells in Faial et al. 2015, also inferred from mouse homologs). GATA6, which is also activated by NODAL signaling, binds the FOXA2 promoter and activates expression (Chia et al. 2019). The DEANR1 lncRNA is divergently transcribed from a region upstream of the FOXA2 gene and enhances association of SMAD2,3 with the FOXA2 promoter (Jiang et al. 2015). Activity of DIGIT, a long non-coding RNA transcribed from between the enhancer and the GSC coding region, enhances the transcription of FOXA2 (Daneshvar et al. 2016)
Where:
  EOMES:TBXT:GATA6:p-2S-SMAD2,3:SMAD4:FOXA2 gene = complex of FOXA2 gene, p-2S-SMAD2,3:SMAD4, GATA6, EOMES, TBXT, DEANR1 lncRNA
PMID: 21245162, 19234065, 25843708, 30629940, 21630377, 27705785, 26015544
Follows, from another pathway: Expression of EOMES in the primitive streak (in Primitive streak formation); The SMAD2/3:SMAD4 complex transfers to the nucleus (in Signaling by NODAL)
Followed by: step 4

(4) Expression of FOXA2 in definitive endoderm
Equation: FOXA2 gene → FOXA2
Takes place in: nucleoplasm
Activators (+): EOMES:TBXT:GATA6:p-2S-SMAD2,3:SMAD4:FOXA2 gene
In mouse embryos, Foxa2 is expressed at the anterior end of the primitive steak in the progenitors of endoderm and axial mesoderm (Ang and Rossant 1994, Burtscher and Lickert 2009, reviewed in Bardot and Hadjantonakis 2020). NODAL signaling in the anterior primitive streak causes phosphorylation of SMAD2 and SMAD3 proteins which bind with SMAD4 at the promoter of the FOXA2 gene and activate transcription (inferred from human pluripotent stem cells in Brown et al. 2011, Teo et al. 2011, Xu et al. 2011, Jiang et al. 2015). EOMES (Teo et al. 2011, Chia et al. 2019), TBXT (T, Brachyury, inferred from mouse homologs), and GATA6 (Chia et al. 2019) also directly activate transcription of FOXA2. The lncRNA DEANR1 is transcribed from a region upstream of the FOXA2 coding region and enhances association of SMAD2,3 with the FOXA2 promoter to increase expression of FOXA2 (Jiang et al. 2015).
PMID: 21245162, 32473204, 19234065, 25843708, 30629940, 8069909, 21630377, 21855631
Followed by: step 7, step 5

(5) SMAD2,3, FOXA2, TBXT, and GATA6 bind the GATA4 gene
Equation: p-2S-SMAD2,3:SMAD4 + GATA4 gene + GATA6 + TBXT + FOXA2 → p-2S-SMAD2,3:SMAD4:FOXA2:TBXT:GATA6:GATA4 gene
Takes place in: nucleoplasm
NODAL signaling in the anterior primitive streak leads to the phosphorylation of SMAD2 and SMAD3, which co-translocate with SMAD4 to the nucleus and bind the promoter of the GATA4 gene (inferred from human pluripotent stem cells in Brown et al. 2011). GATA6 and EOMES (Chia et al. 2019) and TBXT (Faial et al. 2015), initially expressed in the primitive streak, also bind and activate transcription of GATA4. FOXA2 binds an intronic enhancer in the GATA4 gene in definitive endoderm progenitors and activates transcription in the gut tube populated by the endoderm (inferred from mouse homologs).
Where:
  p-2S-SMAD2,3:SMAD4:FOXA2:TBXT:GATA6:GATA4 gene = complex of p-2S-SMAD2,3:SMAD4, GATA4 gene, GATA6, TBXT, FOXA2
PMID: 30629940, 21630377, 26015544
Follows, from another pathway: Expression of FOXA2 in the anterior primitive streak (in Formation of axial mesoderm); The SMAD2/3:SMAD4 complex transfers to the nucleus (in Signaling by NODAL)
Followed by: step 6

(6) Expression of GATA4 in definitive endoderm
Equation: GATA4 gene → GATA4
Takes place in: nucleoplasm
Activators (+): p-2S-SMAD2,3:SMAD4:FOXA2:TBXT:GATA6:GATA4 gene (active unit: FOXA2)
GATA4 is expressed in visceral endoderm and definitive endoderm and subsequently is enriched in the mid and posterior gut (inferred from mouse embryos in Arceci et al. 1993, Rojas et al. 2009, Rojas et al. 2010). Expression of GATA4 is activated by NODAL signaling (McLean et al. 2007, Vallier et al. 2009) through the binding of phosphorylated SMAD2 and SMAD3 to the GATA4 promoter (inferred from human pluripotent stem cells in Brown et al. 2011, Chia et al. 2019). FOXA2 (inferred from mouse homologs) and GATA6 (Chia et al. 2019), other key regulators of endoderm formation, also bind the GATA4 promoter and activate GATA4 transcription.
PMID: 30629940, 21630377, 19564924, 20692247, 8455608, 19777593, 17204604
Follows, from another pathway: Expression of FOXA2 in the anterior primitive streak (in Formation of axial mesoderm)
Followed by: step 7

(7) TCF7L2:CTNNB1, EOMES, TBXT, MIXL1, SMAD2,3, FOXA2, GATA4, and GATA6 bind the SOX17 gene
Equation: GATA4 + TCF7L2:CTNNB1 + p-2S-SMAD2,3:SMAD4 + GATA6 + SOX17 gene + EOMES + MIXL1 + TBXT + FOXA2 → TCF7L2:CTNNB1:EOMES:TBXT:MIXL1:p-2S-SMAD2,3:SMAD4:FOXA2:GATA4:GATA6,SOX17 gene
Takes place in: nucleoplasm
In mice, the Sox17 transcription factor is expressed in prospective definitive endoderm cells before intercalation of the definitive endoderm cells with the visceral endoderm (Viotti et al. 2014). Sox17 is necessary for gut endoderm formation in mice (Viotti et al. 2014). TCF7L2:CTNNB1 from WNT signaling (inferred from mouse homologs) and phosphorylated SMAD2 and SMAD3 from NODAL signaling (inferred from human pluripotent stem cells in Brown et al. 2011, Teo et al. 2011) bind the promoter of the SOX17 gene. EOMES, TBXT, MIXL1 (inferred from mouse homologs), and GATA6 that are expressed in the primitive streak bind the SOX17 promoter (Chia et al. 2019). FOXA2 and GATA4, endodermal transcription factors, bind a distal enhancer element that may interact with a downstream transcription start site of the SOX17 gene (inferred from mouse homologs).
Where:
  TCF7L2:CTNNB1 = complex of CTNNB1, TCF7L2
  TCF7L2:CTNNB1:EOMES:TBXT:MIXL1:p-2S-SMAD2,3:SMAD4:FOXA2:GATA4:GATA6,SOX17 gene = complex of GATA4, TCF7L2:CTNNB1, p-2S-SMAD2,3:SMAD4, GATA6, SOX17 gene, EOMES, MIXL1, TBXT, FOXA2
PMID: 21245162, 30629940, 21630377, 25419850
Follows, from another pathway: Expression of EOMES in the primitive streak (in Primitive streak formation); Expression of FOXA2 in the anterior primitive streak (in Formation of axial mesoderm); The SMAD2/3:SMAD4 complex transfers to the nucleus (in Signaling by NODAL)
Followed by: step 8

(8) Expression of SOX17 in definitive endoderm
Equation: SOX17 gene → SOX17
Takes place in: nucleoplasm
Activators (+): TCF7L2:CTNNB1:EOMES:TBXT:MIXL1:p-2S-SMAD2,3:SMAD4:FOXA2:GATA4:GATA6,SOX17 gene | MIXL1
In mouse embryos, Sox17 is first expressed in the visceral endoderm, then in presumptive definitive endoderm before and during intercalation with visceral endoderm (Viotti et al. 2014). Expression of SOX17 is activated by WNT signaling via LEF1:CTNNB1 binding the SOX17 promoter (inferred from mouse homologs). During differentiation of human pluripotent stem cells to endoderm, expression of SOX17 is activated by NODAL signaling via phosphorylated SMAD2 and SMAD3 (Brown et al. 2011, Teo et al. 2011). GATA6, EOMES (Chia et al. 2019), BMP signaling (Xu et al. 2011), and MIXL1 (inferred from mouse homologs) also regulate SOX17.
PMID: 21245162, 21630377, 21855631, 25419850
Follows, from another pathway: Expression of MIXL1 in the primitive streak (in Primitive streak formation)
Followed by: step 9

(9) Expression of E-cadherin (CDH1) in definitive endoderm
Equation: CDH1 gene [nucleoplasm] → CDH1(155-882) [plasma membrane]
Activators (+): SOX17 [nucleoplasm] | MIXL1 [nucleoplasm]
E-cadherin (CDH1), an epithelial adhesion protein, is expressed throughout the epiblast, and is downregulated in nascent mesoderm during the epithelial to mesenchymal transition in early gastrulation, and upregulated in definitive endoderm at mid-gastrulation (inferred from mouse embryos). CDH1 expressed in definitive endoderm (DE) is hypothesized to participate in sorting DE from mesoderm (inferred from mouse embryos). MIXL1, in the primitive streak, and SOX17, in the endoderm, activate expression of CDH1 (inferred from mouse homologs).
Follows, from another pathway: Expression of MIXL1 in the primitive streak (in Primitive streak formation)

(10) EOMES, SMAD2,3, and GATA6 bind the CXCR4 gene
Equation: p-2S-SMAD2,3:SMAD4 + GATA6 + EOMES + CXCR4 gene → EOMES:p-2S-SMAD2,3:SMAD4:GATA6:CXCR4 gene
Takes place in: nucleoplasm
NODAL signaling in the primitive streak leads to the phosphorylation of SMAD2 and SMAD3, which transit with SMAD4 to the nucleus and bind the promoter of the CXCR4 gene (inferred from human pluripotent stem cells in Brown et al. 2011). EOMES and GATA6, also expressed in the primitive streak, bind the CXCR4 promoter together with the SMADs and activate expression (inferred from human pluripotent stem cells in Chia et al. 2019).
Where:
  EOMES:p-2S-SMAD2,3:SMAD4:GATA6:CXCR4 gene = complex of p-2S-SMAD2,3:SMAD4, GATA6, EOMES, CXCR4 gene
PMID: 30629940, 21630377
Follows, from another pathway: Expression of EOMES in the primitive streak (in Primitive streak formation); The SMAD2/3:SMAD4 complex transfers to the nucleus (in Signaling by NODAL)
Followed by: step 11

(11) Expression of CXCR4 in definitive endoderm
Equation: CXCR4 gene [nucleoplasm] → CXCR4 [plasma membrane]
Activators (+): EOMES:p-2S-SMAD2,3:SMAD4:GATA6:CXCR4 gene [nucleoplasm]
In mouse embryos, the chemokine receptor Cxcr4 is expressed in mesoderm and definitive endoderm, the two tissue types that are formed by ingression through the primitive streak (McGrath et al. 1999). Expression of Cxcr4 in mouse definitive endoderm later decreases at the stage when hindgut is formed (McGrath et al. 1999). NODAL signaling activates expression of CXCR4 through phosphorylated SMAD2 and SMAD3 (Brown et al. 2011). EOMES and GATA6, transcription factors expressed in the primitive streak and endoderm, also directly activate expression of CXCR4 (Chia et al. 2019).
PMID: 30629940, 21630377, 10479460

(12) EOMES, SMAD2,3, MIXL1 bind the GSC gene
Equation: p-2S-SMAD2,3:SMAD4 + EOMES + MIXL1 + GSC gene → EOMES:p-2S-SMAD2,3:SMAD4:MIXL1:GSC gene
Takes place in: nucleoplasm
NODAL signaling causes the phosphorylation of SMAD2 and SMAD3 which transit with SMAD4 into the nucleus and, in concert with EOMES (Teo et al. 2011), bind an upstream enhancer of the GOOSECOID (GSC) gene (inferred from human pluripotent stem cells in Brown et al. 2011, Teo et al. 2011, Daneshvar et al. 2016). SMAD2,3 also activates transcription of DIGIT, a long noncoding RNA located between the enhancer and the GSC coding region that enhances transcription of GSC (Daneshvar et al. 2016). MIXL1 binds elements in the promoter of the GSC gene (inferred from mouse homologs).
Where:
  EOMES:p-2S-SMAD2,3:SMAD4:MIXL1:GSC gene = complex of p-2S-SMAD2,3:SMAD4, EOMES, MIXL1, GSC gene
PMID: 21245162, 21630377, 27705785
Follows, from another pathway: Expression of EOMES in the primitive streak (in Primitive streak formation); Expression of MIXL1 in the primitive streak (in Primitive streak formation); The SMAD2/3:SMAD4 complex transfers to the nucleus (in Signaling by NODAL)
Followed by: step 13

(13) Expression of GSC in definitive endoderm
Equation: GSC gene → GSC
Takes place in: nucleoplasm
Activators (+): DIGIT lncRNA (GSC-DT) | EOMES:p-2S-SMAD2,3:SMAD4:MIXL1:GSC gene
During gastrulation in mice, Goosecoid (Gsc) is expressed at the anterior end of the primitive streak (Blum et al. 1992) then in the foregut endoderm (Belo et al. 1998). MIXL1 binds elements in the upstream promoter of the GSC gene and activates transcription (inferred from mouse homologs). High NODAL signaling in the anterior primitive streak activates expression of GSC (Xu et al. 2011) through the phosphorylation of SMAD2 and SMAD3, which bind together with SMAD4 at the GSC promoter and activate transcription (inferred from human pluripotent stem cells in Brown et al. 2011, Teo et al. 2011, Danehvar et al. 2016). BMP signaling reduces the expression of GSC (Xu et al. 2011).
PMID: 21245162, 1352187, 9533949, 21630377, 21855631, 27705785

Genes (18): CDH1, CTNNB1, CXCR4, DEANR1, EOMES, FOXA2, GATA4, GATA6, GATA6-AS1, GSC, GSC-DT, MIXL1, SMAD2, SMAD3, SMAD4, SOX17, TBXT, TCF7L2